sodium perchlorate
Xenopus laevis, Comparative Toxicogenomics Database, MeSH C031068

Sodium perchlorate results in increased expression of mRNA:
- SLC5A5, TSHB (PMID 16837620)
